SynGO synapse annotation of Syt4
Organism: Mus musculus
Type: Gene Ontology causal activity model
Rationale: Dean et al subcellularly localizes synaptotagmin-4 to brain-derived neurotrophic factor (BDNF)-containing vesicles in hippocampal neurons. By in situ ELISA assay, the authors of the study show that syt-4 negatively regulates BDNF secretion (fig. 3).The authors show that BDNF vesicles undergo exocytosis in axons and dendrites and that syt-4 inhibits the process (Fig. 4 and 5). In addition, by comparison of WT and syt-4 KO animals, Dean et al show that postsynaptic release of BDNF modulate the rate of presynaptic synaptic vesicle exocytosis (retrograde trans-synaptic regulation) (Fig. 6 and 7). Furthermore, the loss of postsynaptic syt-4 increases quantal amplitude and syt-4 animals show enhanced LTP (fig. 8).. Experimental description: ONLINE METHODS Hippocampal cultures, cocultures, transfection and lentiviral infection. Syt-IV-/- mice were provided by H. Herschman (University of California, Los Angeles) 6/2/2018 Pim - Species of the overexpressed Synaptotagmin IV (synaptotagmin-4) is not stated in the paper.

Annotated activities:
1. activity of Syt4 [PMID 19448629]
   part of: regulation of trans-synaptic signaling by BDNF, modulating synaptic transmission (occurs in glutamatergic synapse (part of hippocampal formation)) [PMID 19448629]

Gene products: Syt4